Pyridoxal 5'-phosphate salvage in Hyphomonas neptunium (strain ATCC 15444)

Class: Cofactor metabolism

Sub-pathway: pyridoxal 5'-phosphate from pyridoxamine 5'-phosphate
Step 1 of 1: Pyridoxine/pyridoxamine 5'-phosphate oxidase, gene pdxH (HNE_0824), UniProt Q0C3Z2, EC 1.4.3.5
  pyridoxamine 5'-phosphate + O2 + H2O = pyridoxal 5'-phosphate + H2O2 + NH4(+) [RHEA:15817]
  pyridoxine 5'-phosphate + O2 = pyridoxal 5'-phosphate + H2O2 [RHEA:15149]
  Cofactors: FMN
  Evidence for the pathway: by sequence model

Sub-pathway: pyridoxal 5'-phosphate from pyridoxine 5'-phosphate
Step 1 of 1: Pyridoxine/pyridoxamine 5'-phosphate oxidase, gene pdxH (HNE_0824), UniProt Q0C3Z2, EC 1.4.3.5
  pyridoxamine 5'-phosphate + O2 + H2O = pyridoxal 5'-phosphate + H2O2 + NH4(+) [RHEA:15817]
  pyridoxine 5'-phosphate + O2 = pyridoxal 5'-phosphate + H2O2 [RHEA:15149]
  Cofactors: FMN
  Function: Catalyzes the oxidation of either pyridoxine 5'-phosphate (PNP) or pyridoxamine 5'-phosphate (PMP) into pyridoxal 5'-phosphate (PLP).
  Evidence for the pathway: by sequence model
